# The Essential MCU Regulator EMRE (EMRE) Family (TC 8.A.45)

Transporter Classification Database family. Class 8: Accessory Factors Involved in Transport; subclass 8.A: Auxiliary transport proteins. 8 transport systems.

8.A.45.1.1  The single-pass Essential MCU REgulator membrane protein with aspartate-rich tail of 107 aas, EMRE or MICU1/2 (Sancak et al. 2013). Also called the chromosome 22 ORF32 protein. Functions to interlink MICU1 and 2 to MCU in the mitorchondrial uniporter complex (TC# 1.A.77 (Vais et al. 2020). In amoeba and fungi, MCU homologs are sufficient to form a functional calcium channel, whereas human MCU exhibits a strict requirement for EMRE for conductance. EMRE directly interacts with human MCU at its transmembrane domains as well as the 10 aa interaction domain (MacEwen et al. 2020). EMRE stabilizes the EDD of MCU, permitting both channel opening and calcium conductance, consistent with recently published structures of MCU-EMRE (MacEwen et al. 2020). See the family description of MCU (1.A.77) for more deetails.
  Example: EMRE of Homo sapiens [Animals]
  Protein: SMDT1 (Q9H4I9) - Essential MCU regulator, mitochondrial - Homo sapiens (Human) - 1 TMS - Mitochondrion
  Structures: 6K7X, 6K7Y, 6O58, 6O5B, 6WDN, 6WDO, 6XJV, 6XJX

8.A.45.1.2  Mitochondrial portein SMDT1 homologue
  Example: SMDT1 homologue of Drosophila melanogaster [Animals]
  Protein: EMRE (Q7JX57) - Essential MCU regulator, mitochondrial - Drosophila melanogaster (Fruit fly) - 1 TMS - Mitochondrion

8.A.45.1.3  Tag-299 protein of 90 aas
  Example: Tag-299 as Caenorhabditis elegans [Animals]
  Protein: emre-1 (Q9U3I4) - Essential MCU regulator, mitochondrial - Caenorhabditis elegans - 1 TMS

8.A.45.1.4  EMRE homologue of 91 aas
  Example: EMRE homologue of Strongylocentrotus purpuratus (Purple sea urchin) [Animals]
  Protein: H3HVU8 - Uncharacterized protein - Strongylocentrotus purpuratus (Purple sea urchin) - 1 TMS

8.A.45.1.5  Uncharacterized protein of 81 aas
  Example: UP of Capsaspora owczarzaki [Echthyosporea]
  Protein: E9BX85 - Uncharacterized protein - Capsaspora owczarzaki (strain ATCC 30864) - 1 TMS

8.A.45.1.6  EMRE regulatory subunit of CMU (TC# 1.A.77.1.17). MCU and EMRE form the minimal functional unit of the mitochondrial calcium uniporter complex in metazoans. Wang et al. 2020 functionally reconstituted an MCU-EMRE complex from the red flour beetle, Tribolium castaneum, and determined a cryo-EM structure of the complex at 3.5 Å resolution. They demonstrated robust Ca2+ uptake into proteoliposomes containing the purified complex. Uptake depended on EMRE and also on mitochondrial cardiolipin. The structure reveals a tetrameric channel with a single ion pore. EMRE is located at the periphery of the transmembrane domain and associates primarily with the first TMS of MCU. Coiled-coil and juxtamembrane domains within the matrix portion of the complex adopt markedly different conformations than in a structure of a human MCU-EMRE complex, suggesting that the structures represent different conformations of these functionally similar metazoan channels (Wang et al. 2020).
  Example: EMRE of Tribolium castaneum
  Protein: EMRE (D6X268) - Essential MCU regulator, mitochondrial - Tribolium castaneum (Red flour beetle) - 1 TMS - Membrane / Single-pass membrane protein

8.A.45.2.1  Uncharacterized protein of 163 aas.
  Example: UP of Monosiga brevicollis [Choanoflagellida]
  Protein: A9UTZ4 - Predicted protein - Monosiga brevicollis (Choanoflagellate) - 1 TMS

8.A.45.2.2  Uncharacterized protein of 89 aas
  Example: UP of Salpingoeca rosetta [Choanoflagellida]
  Protein: PTSG_01435 (F2U0C1) - Putative uncharacterized protein - Salpingoeca rosetta (strain ATCC 50818 / BSB-021) - 1 TMS